MNXR198971: fumarate reductase

Reaction: menaquinol-8 + fumarate = menaquinone-8 + succinate
Mass and charge balanced.
Compounds:
- menaquinol-8 (MNXM1368770; chebi:61684), C51H74O2, charge 0, SMILES CC(C)=CCC/C(C)=C/CC/C(C)=C/CC/C(C)=C/CC/C(C)=C/CC/C(C)=C/CC/C(C)=C/CC/C(C)=C/CC1=C(C)C(O)=C2C=CC=CC2=C1O
- fumarate (MNXM737340; chebi:29806), C4H2O4, charge -2, SMILES O=C([O-])/C=C/C(=O)[O-]
- menaquinone-8 (MNXM1370054; chebi:44027), C51H72O2, charge 0, SMILES CC(C)=CCC/C(C)=C/CC/C(C)=C/CC/C(C)=C/CC/C(C)=C/CC/C(C)=C/CC/C(C)=C/CC/C(C)=C/CC1=C(C)C(=O)C2=C(C=CC=C2)C1=O
- succinate (MNXM25; chebi:30031), C4H4O4, charge -2, SMILES O=C([O-])CCC(=O)[O-]
EC numbers: 1.3.99.1 (Deleted entry)

The same reaction in each source database:
- Rhea 29215: menaquinol-8 + fumarate = menaquinone-8 + succinate
- ModelSEED rxn08527 (fumarate reductase; FRD2): Fumarate + Menaquinol 8 = Succinate + Menaquinone 8
- VMH FRD2: Fumarate + Menaquinol 8 => Menaquinone 8 + Succinate
- VMH SUCDimq: Menaquinone 8 + Succinate => Fumarate + Menaquinol 8
